EC 1.1.1.75: (R)-aminopropanol dehydrogenase (BRENDA)
Synonyms: 1-aminopropan-2-ol-dehydrogenase, 1-aminopropan-2-ol-NAD+ dehydrogenase, AADH, DL-1-aminopropan-2-ol: NAD+ dehydrogenase, L(+)-1-aminopropan-2-ol-NAD/NADP oxidoreductase, L(+)-1-aminopropan-2-ol:NAD+ oxidoreductase, L-1-amino-2-propanol dehydrogenase, L-aminopropanol dehydrogenase
BRENDA pathways: aminopropanol phosphate biosynthesis
KEGG pathways: Glycine, serine and threonine metabolism
MetaCyc pathways: aminopropanol phosphate biosynthesis II

Protein:
- Escherichia coli, Rattus norvegicus, Bacillus subtilis, Pseudomonas sp. [Turner 1966, Turner 1967a, Cox 1968, Turner 1967b, Willetts 1971, Pickard 1968, Pickard 1966, Higgins 1966a, Higgins 1966b]
- NCIB 8858; Pseudomonas sp. [Faulkner 1974]
- aadh (A1IG83) (gene aadh); Rhodococcus erythropolis, Rhodococcus erythropolis MAK154 [Kataoka 2008]

Natural substrates and products:
- the enzyme catalyzes the stereospecific dehydrogenation of several aminoalcohols and also catalyzes the NADPH-dependent asymmetric reduction of (S)-1-phenyl-2-methylaminopropan-1-one to d-psi-EP; Rhodococcus erythropolis, Rhodococcus erythropolis MAK154 [Kataoka 2008]
- L-1-amino-2-propanol + NADP+ -> aminoacetone + NADPH + H+; Rhodococcus erythropolis, Rhodococcus erythropolis MAK154 [Kataoka 2008]
- L-1-aminopropan-2-ol + NAD+ -> aminoacetone + NADH; Escherichia coli, Rattus norvegicus [Turner 1966, Cox 1968, Higgins 1966b]
- L-1-aminopropan-2-ol + NAD+ -> aminoacetone + NADH (involved in L-threonine and vitamin B12 pathway); Escherichia coli [Turner 1967a, Higgins 1966b]
- L-1-aminopropan-2-ol + NAD+ -> aminoacetone + NADH (possible role in carnitine metabolism); Rattus norvegicus [Turner 1967b]
- L-1-aminopropan-2-ol + NAD+ <=> aminoacetone + NADH; Pseudomonas sp. [Faulkner 1974, Pickard 1966, Higgins 1966a]
- L-1-aminopropan-2-ol + NAD+ <=> aminoacetone + NADH (involved in L-threonine and vitamin B12 pathway); Pseudomonas sp. [Pickard 1968]
- L-1-aminopropan-2-ol + NAD+ => aminoacetone + NADH; Bacillus subtilis [Willetts 1971]

Substrates and products:
- substrate specificity of AADH and optimization of the catalytic reaction assay method, overview; Rhodococcus erythropolis, Rhodococcus erythropolis MAK154 [Kataoka 2008]
- 1,3-diaminopropan-2-ol + NAD+ -> 2-aminoacetamide + NADH; Bacillus subtilis [Willetts 1971]
- 1,3-diaminopropan-2-ol + NAD+ -> 2-aminoacetamide + NADH (poor substrate); Pseudomonas sp. [Pickard 1968]
- 1-amino-3-diethylaminopropan-2-ol + NAD+ -> 2-amino-N,N-diethylacetamide + NADH; Bacillus subtilis [Willetts 1971]
- 1-aminopropan-2,3-diol + NAD+ -> ?; Bacillus subtilis [Willetts 1971]
- 2-aminocyclohexanol + NADP+ -> 2-aminocyclohexanone + NADPH + H+; Rhodococcus erythropolis [Kataoka 2008]
- butan-2,3-diol + NAD+ -> ?; Bacillus subtilis [Willetts 1971]
- D,L-1-aminopropan-2-ol + NAD+ -> aminoacetone + NADH; Rattus norvegicus, Pseudomonas sp. [Turner 1967b, Pickard 1968]
- D,L-1-aminopropan-2-ol + NAD+ -> aminoacetone + NADH (at high substrate concentrations both enantiomers utilized at the same rate, at low substrate concentration L-enantiomer preferred over D-enantiomer); Rattus norvegicus [Cox 1968]
- D,L-1-aminopropan-2-ol + NAD+ -> aminoacetone + NADH (more active with L-enantiomer, activity with D-enantiomer might be due to D-aminopropanol specific enzyme); Escherichia coli [Turner 1966, Turner 1967a]
- D,L-1-aminopropan-2-ol + NAD+ => aminoacetone + NADH (D-enantiomer 50% of activity with L-enantiomer); Bacillus subtilis [Willetts 1971]
- D,L-2-hydroxy-2-phenylethylamine + NAD+ -> 2-amino-1-phenylethanone + NADH; Pseudomonas sp. [Pickard 1968, Pickard 1966]
- D,L-3-hydroxybutyrate + NAD+ -> ?; Pseudomonas sp. [Pickard 1968]
- D,L-4-amino-3-hydroxybutyrate + NAD+ -> 4-amino-3-oxobutyrate + NADH; Rattus norvegicus [Turner 1967b]
- D,L-aminobutan-2-ol + NAD+ -> 1-amino-2-oxobutane + NADH; Escherichia coli, Pseudomonas sp. [Turner 1967a, Pickard 1968]
- D,L-phenylserine + NAD+ -> ?; Escherichia coli, Pseudomonas sp. [Turner 1967a, Pickard 1968]
- D-1-aminopropan-2-ol + NAD+ <=> aminoacetone + NADH + H+; Rattus norvegicus, Bacillus subtilis [Cox 1968, Willetts 1971]
- D-glucose + NADP+ -> ? + NADPH + H+; Rhodococcus erythropolis, Rhodococcus erythropolis MAK154 [Kataoka 2008]
- hydroxyacetone + NAD+ -> 2-oxopropanal + NADH (no activity with acetone); Bacillus subtilis [Willetts 1971]
- L-1-amino-2-butanol + NADP+ -> 1-amino-2-butanone + NADPH + H+; Rhodococcus erythropolis, Rhodococcus erythropolis MAK154 [Kataoka 2008]
- L-1-aminopropan-2-ol + NAD+ -> aminoacetone + NADH; Escherichia coli, Rattus norvegicus [Turner 1967a, Turner 1967b, Higgins 1966b]
- L-1-aminopropan-2-ol + NAD+ <=> aminoacetone + NADH (no activity with D-enantiomer); Pseudomonas sp. [Faulkner 1974, Pickard 1968, Pickard 1966]
- L-1-aminopropan-2-ol + NADP+ -> aminoacetone + NADPH; Escherichia coli, Rattus norvegicus [Turner 1967a, Higgins 1966b]
- L-1-aminopropan-2-ol + NADP+ -> aminoacetone + NADPH (half maximum activity); Rattus norvegicus [Cox 1968]
- L-1-aminopropan-2-ol + NADP+ <=> aminoacetone + NADPH (about the same activity as with NAD+ as cofactor); Pseudomonas sp. [Pickard 1968]
- propan-1,2-diol + NAD+ -> ?; Bacillus subtilis [Willetts 1971]
- propan-1,3-diol + NAD+ -> ?; Bacillus subtilis [Willetts 1971]

Cofactors:
- NAD+ (required); Escherichia coli [Turner 1967a]
- NADP+ (dependent on); Rhodococcus erythropolis [Kataoka 2008]
- NADP+ (poor substitute for NAD+); Escherichia coli [Turner 1967a]

Metals and ions:
- Cu2+ (slight inhibition); Escherichia coli [Turner 1966]
- Fe2+ (slightly activating); Escherichia coli [Turner 1966]
- K+ (inhibitory at all concentrations); Rattus norvegicus [Turner 1967b]
- K+ (required); Escherichia coli [Turner 1966]
- K+ (stimulating at all concentrations); Bacillus subtilis, Escherichia coli, Rattus norvegicus [Willetts 1971, Higgins 1966b]
- Mg2+ (slightly activating at 1.3 mM, inhibitory above 3 mM); Rattus norvegicus [Turner 1967b]

Inhibitors (-):
- (R)-1-aminopropan-2-ol (competitive); Escherichia coli, Pseudomonas sp. [Turner 1967a, Pickard 1968]
- 2-mercaptoethanol; Rattus norvegicus [Turner 1967b]
- 3-chloromercuribenzoate (complete inhibition at 0.05 mM); Escherichia coli [Turner 1967a]
- 8-hydroxyquinoline (nearly complete inhibition at 2.5 mM); Escherichia coli [Turner 1967a]
- D,L-1,3-diaminopropan-2-ol; Escherichia coli [Turner 1967a]
- D,L-1-bromopropan-2-ol; Rattus norvegicus [Cox 1968]
- D,L-1-chloropropan-2-ol; Rattus norvegicus [Cox 1968]
- D,L-2hydroxy-2-phenylethylamine; Escherichia coli [Turner 1967a]
- D,L-2hydroxy-2-phenylethylamine (slight inhibition); Escherichia coli [Turner 1966]
- D,L-3-hydroxybutyrate; Pseudomonas sp. [Higgins 1966a]
- D,L-3-hydroxybutyrate (non-competitive, Ki: 200 mM in liver homogenates, little effect in soluble fraction from disintegrated mitochondria); Rattus norvegicus [Turner 1967b]
- D,L-3-hydroxybutyrate (slight inhibition); Escherichia coli [Turner 1966]
- D,L-propan-1,2-diol; Rattus norvegicus [Cox 1968]
- D,L-serine; Escherichia coli [Turner 1967a]
- EDTA (weak inhibition at high concentration, little effect in soluble extract of disintegrated mitochondria); Rattus norvegicus [Turner 1967b]
- iodoacetate (more inhibitory in intact cells than in cell free extracts); Escherichia coli [Turner 1967a]
- L-1-(3,4-dihydroxyphenyl)-2-aminoethanol (noradrenalin); Escherichia coli [Turner 1967a]
- L-cysteine; Rattus norvegicus [Turner 1967b]
- sodium carbonate/dicarbonate buffers (at alkaline pH); Escherichia coli [Turner 1967a]

KM:
- 0.05 mM for NAD+ (at pH 7 with aminopropanol as substrate); Escherichia coli [Turner 1967a]
- 0.12 mM for D,L-1-aminopropan-2-ol; Pseudomonas sp. [Pickard 1968]
- 0.2 mM for NADP+ (with D,L-1-aminopropan-2-ol as substrate); Pseudomonas sp. [Pickard 1968]
- 0.3 mM for 1-aminopropan-2-ol (washed cell suspension); Escherichia coli [Turner 1966]
- 0.3 mM for NAD+ (with D,L-1-aminopropan-2-ol as substrate); Pseudomonas sp. [Pickard 1968]
- 0.4 mM for NAD+ (at pH 9.6 with aminopropanol as substrate); Escherichia coli [Turner 1967a]
- 0.8 mM for 1-aminopropan-2-ol (cell free extracts); Escherichia coli [Turner 1966]
- 1.5 mM for L-1-Aminopropan-2-ol (cell free extracts); Escherichia coli [Turner 1967a]
- 10 mM for D,L-1-aminopropan-2-ol (cell free extracts); Escherichia coli [Turner 1967a]
- 110 mM for D-1-aminopropan-2-ol; Rattus norvegicus [Cox 1968]
- 15 mM for 1-aminopropan-2-ol (liver homogenates); Rattus norvegicus [Turner 1967b]
- 200 mM for 1-aminopropan-2-ol (soluble extract of disintegrated mitochondria); Rattus norvegicus [Turner 1967b]
- 200 mM for D,L-4-amino-3-hydroxybutyrate (liver homogenates); Rattus norvegicus [Turner 1967b]
- 31 mM for L-1-Aminopropan-2-ol; Bacillus subtilis [Willetts 1971]
- 4 mM for NAD+ (for both enantiomers as substrate); Rattus norvegicus [Cox 1968]
- 48 mM for L-1-Aminopropan-2-ol; Rattus norvegicus [Cox 1968]
- 54 mM for D-1-aminopropan-2-ol; Bacillus subtilis [Willetts 1971]

Specific activity:
- 0.0006 µmol/min/mg (for both enantiomers of 1-aminopropan-2-ol); Rattus norvegicus [Cox 1968]
- 0.001 µmol/min/mg; Bacillus subtilis [Willetts 1971]
- 0.001 µmol/min/mg (soluble extract of disintegrated mitochondria); Rattus norvegicus [Turner 1967b]
- 0.001 µmol/min/mg (with 1-aminopropanol as growth substrate); Pseudomonas sp. [Faulkner 1974, Pickard 1968]
- 0.003 µmol/min/mg (under optimum conditions); Escherichia coli [Turner 1966]
- 0.008 µmol/min/mg (cell free extract); Escherichia coli [Turner 1967a]
- 0.4 µmol/min/mg (crude extract); Pseudomonas sp. [Pickard 1968]
- 8.5 µmol/min/mg (purified enzyme); Pseudomonas sp. [Pickard 1968]

Localisation:
- chloroplast; Pseudomonas sp. [Higgins 1966a]
- mitochondrion; Rattus norvegicus [Cox 1968, Turner 1967b, Higgins 1966b]

Source tissue:
- heart; Rattus norvegicus [Turner 1967b]
- kidney; Rattus norvegicus [Turner 1967b]
- liver; Rattus norvegicus [Cox 1968, Turner 1967b, Higgins 1966b]
- muscle; Rattus norvegicus [Turner 1967b]
- spleen; Rattus norvegicus [Turner 1967b]

Molecular weight:
- 250000 Da (gel filtration); Bacillus subtilis [Willetts 1971]
- 70000-80000 Da (gel filtration); Pseudomonas sp. [Pickard 1968]

pH optimum:
- 10 (cell free extract, second peak at pH 7.0-7.2); Escherichia coli [Turner 1967a]
- 10 (two enzymes with different pH-maxima suggested); Escherichia coli [Higgins 1966b]
- 6.4 (washed cell suspension); Escherichia coli [Turner 1966]
- 7; Escherichia coli [Higgins 1966b]
- 7 (cell free extracts); Escherichia coli [Turner 1966]
- 8 (assay at); Rhodococcus erythropolis [Kataoka 2008]
- 8.5 (sharp optimum); Bacillus subtilis [Willetts 1971]
- 9; Rattus norvegicus, Pseudomonas sp. [Cox 1968, Faulkner 1974]
- 9.1 (soluble extract of disintegrated mitochondria); Rattus norvegicus [Turner 1967b]
- 9.5; Pseudomonas sp. [Pickard 1968]
- 9.8; Rattus norvegicus [Higgins 1966b]
- 9.8 (liver homogenates); Rattus norvegicus [Turner 1967b]

pH range:
- 4.5-8 (washed cell suspension, very low activity at 4.5, 50% activity at pH 8); Escherichia coli [Turner 1966]
- 6-10 (two peaks at pH 7 and 10 with very low activity at pH 8.5, at pH 7 50% of maximum activity); Escherichia coli [Turner 1967a]
- 6-10.5 (low activity at pH 6, 80% of activity at pH 10.5); Pseudomonas sp. [Pickard 1968]
- 6.5-9 (cell free extracts, 50% activity at both pH); Escherichia coli [Turner 1966]
- 7.5-11 (very low activity at pH 7.5, 60% of activity at pH 11 in liver homogenates); Rattus norvegicus [Turner 1967b]
- 8.5-10.5 (40% of activity in soluble extract of disintegrated mitochondria); Rattus norvegicus [Turner 1967b]

Temperature optimum:
- 37 °C (assay at); Rhodococcus erythropolis [Kataoka 2008]
- 45 °C; Bacillus subtilis [Willetts 1971]

Temperature range:
- 20-60 °C; Bacillus subtilis [Willetts 1971]

Thermal stability:
- 20 °C (50% loss of activity after 24 h); Rattus norvegicus [Cox 1968]
- 52 °C (78% loss of activity within 15 min); Rattus norvegicus [Cox 1968]

Stability:
- dialysis overnight at 4°C, no loss of activity; Pseudomonas sp. [Pickard 1968]
- stable on freezing and thawing an ultrasonication; Rattus norvegicus [Turner 1967b]

Storage:
- -15°C phosphate buffer, pH 7.2, 1 mg protein/ml, stable for more than 1 year; Pseudomonas sp. [Pickard 1968]
- -15°C stable for several days; Escherichia coli [Turner 1967a]
- -15°C, 0.1 M Tris/HCl buffer, pH 7.2, 50% loss of activity; Bacillus subtilis [Willetts 1971]
- -20°C, 0.1 M phosphate buffer, pH 7, 6 days, no loss of activity; Rattus norvegicus [Cox 1968]
- 0-5°C significant loss in activity; Escherichia coli [Turner 1967a]
- 0°C, 0.1 M Tris/HCl buffer, pH 7.2, 90% loss of activity; Bacillus subtilis [Willetts 1971]

Cloning:
- gene aadh, DNA and amino acid sequence determination and analysis, expression in Escherichia coli JM109 leading to a 10.4fold increase in specific activity as to catalysis of the reduction of (S)-1-phenyl-2-methylaminopropan-1-one, as compared with that of Rhodococcus erythropolis strain MAK154 induced by 1-amino-2-propanol. Coexpression of aadh with glucose dehydrogenase gene gdh as cofactor regeneration enzyme, and installation of a system for sufficient production of d-psi-pseudoephedrine from racemic (S)-1-phenyl-2-methylaminopropan-1-one; Rhodococcus erythropolis [Kataoka 2008]

Purification:
- partial; Escherichia coli, Bacillus subtilis, Pseudomonas sp. [Turner 1967a, Willetts 1971, Pickard 1968]

Names used:
- AADH; Rhodococcus erythropolis [Kataoka 2008]
- L-1-amino-2-propanol dehydrogenase; Rhodococcus erythropolis [Kataoka 2008]

References:
[Turner 1966] Turner, J.M. Microbial metabolism of amino ketones. Aminoacetone formation from 1-aminopropan-2-ol by a dehydrgenase in Escerichia coli (1966), Biochem. J., 99, 427-433.
[Turner 1967a] Turner, J.M. Microbial metabolism of amino ketones. L-1-aminopropan-2-ol dehydrogenase and L-threonine dehydrgenase in Escerichia coli (1967), Biochem. J., 104, 112-121.
[Cox 1968] Cox, N.; Turner, J.M.; Willetts, A.J. Aminopropanol dehydrogenase activity in rat-liver preparations (1968), Biochim. Biophys. Acta, 170, 438-439.
[Turner 1967b] Turner, J.M.; Willetts, A.J. Amino ketone formation and aminopropanol-dehydrogenase activity in rat-liver preparations (1967), Biochem. J., 102, 511-519.
[Willetts 1971] Willetts, A.J.; Turner, J.M. Threonine metabolism in a strain of Bacillus subtilis enzymic oxidation of 1-aminopropan-2-ol and aminoacetone (1971), Biochim. Biophys. Acta, 252, 98-104.
[Faulkner 1974] Faulkner, A.; Turner, J.M. Microbial metabolism of amino alcohols. Aminoacetone metabolism via 1-aminopropan-2-ol in Pseudomonas sp. N.C.I.B. 8858 (1974), Biochem. J., 138, 263-276.
[Pickard 1968] Pickard, M.A.; Higgins, I.J.; Turner, J.M. Purification and properties of l-1-aminopropan-2-ol. NAD oxidoreductase from a pseudomonad grown on DL-1-aminopropan-2-ol (1968), J. Gen. Microbiol., 54, 115-126.
[Pickard 1966] Pickard, M.A.; Higgins, I.J.; Turner, J.M. Microbial metabolism of 1-aminopropan-2-ol (1966), J. Gen. Microbiol., 45, i-ii.
[Higgins 1966a] Higgins, I.J.; Turner, J.M. Microbial metabolism of aminoacetone (1966), Biochem. J., 99, 26P-27P.
[Higgins 1966b] Higgins, I.J.; Pickard, M.A.; Turner, J.M.; Willets, A.J. 1-Aminopropan-2-ol-NAD oxidoreductases (1966), Biochem. J., 99, 27P.
[Kataoka 2008] Kataoka, M.; Ishige, T.; Urano, N.; Nakamura, Y.; Sakuradani, E.; Fukui, S.; Kita, S.; Sakamoto, K.; Shimizu, S. Cloning and expression of the L-1-amino-2-propanol dehydrogenase gene from Rhodococcus erythropolis, and its application to double chiral compound production (2008), Appl. Microbiol. Biotechnol., 80, 597-604.